Reaction: CMP-N-acetylneuraminate + 1,2-Diacyl-3-beta-D-galactosyl-sn-glycerol <-> CMP + 1,2-Diacyl-3-[3-(alpha-D-N-acetylneuraminyl)-beta-D-galactosyl]-sn-glycerol (SABIO-RK)